Pathway figure: Perspectives on whole body and tissue-specific metabolic flexibility and implications in cardiometabolic diseases
Paper: Perspectives on whole body and tissue-specific metabolic flexibility and implications in cardiometabolic diseases. Jia-Hui Christy Ang, et al. Cell Rep Med. 2025 Sep 16;6(9). PMC12490259, F1

Caption: Mechanistic pathways involved in fuel adaptation in the heart and white adipocyte(A) illustrates the ability of the myocardium to effectively utilize different types of fuels in different circumstances to ensure sufficient energy production to sustain contractile function. CPT-1 refers to carnitine-palmitoyl transferase-1; PDH, pyruvate dehydrogenase; and TCA, tricarboxylic acid. (B) illustrates the ability of white adipocytes to regulate lipid metabolism during fasted and fed state. AKT refers to protein kinase B; ATGL as adipose triglyceride lipase; βAR as β-adrenergic receptor; CD36 cluster of differentiate 36; CGI-58 as comparative gene identification-58; G3P as glyceraldehyde-3-phosphate; GLUT4 as a glucose transporter; HSL as hormone sensitive lipase; PKA as protein kinase A; PLIN1 as Perilipin 1. Created in https://biorender.io
